Category: Insulin-producing beta cells
Organism: Homo sapiens
Source: UniProt tissue, tissue

Members (2):
SLC30A8, TUNAR